Possible Homo sapiens genes, matched automatically to the figure's text: KEAP1, IL1B, RBX1, MAF

Caption: Mechanisms of nephroprotective activity of natural products by activating Nrf2 pathway against xenobiotics cytotoxicity
Paper: Nephroprotective activity of natural products against chemical toxicants: The role of Nrf2/ARE signaling pathway. Emad Molaei, et al. Food Sci Nutr. 2021 Jun;9(6):3362-3384. PMC8194945, F1
Pathway figure: Nephroprotective activity of natural products against chemical toxicants: The role of Nrf2/ARE signaling pathway
